Possible Homo sapiens genes, matched automatically to the figure's text: CDH1, ZEB1, SNAI1, ILK, GSK3B, SHH, SMO, SUFU, FUS

Caption: The color of the node indicates the node’s stabilized state: Black node = OFF; White node = ON. A) The left-most motif represents a Wnt/β-catenin feedback loop in which cross-talk with GLI stabilizes low E-cadherin expression. The middle motif is a feedback loop consisting of SMAD/MAPK cross-talk, which suppresses GSK3β a negative regulator of Wnt signaling. The right-most motif is a TGFβ signaling feedback loop, which drives SMAD activity. B) Network analysis supports that SMAD-dependent and SMAD-independent mediators are important for TGFβ-driven EMT. SMAD knockout has a nominal effect on TGFβ induction of EMT (10,000 simulations, asynchronous update). C). Network motifs stabilizing the EMT steady state in the presence of SMAD knockout (when TGFβ=ON and SMAD=OFF). Targeting these motifs may lead to effective combinations with SMAD inhibition to disrupt TGFβ-driven EMT.
Paper: Network modeling of TGFβ signaling in hepatocellular carcinoma epithelial-to-mesenchymal transition reveals joint Sonic hedgehog and Wnt pathway activation. Steven Nathaniel Steinway, et al. Cancer Res. ;74(21):5963-5977. PMC4851164, F7
Pathway figure: Network modeling of TGFB signaling in hepatocellular carcinoma epithelial-to-mesenchymal transition reveals joint Sonic hedgehog and Wnt pathway activation
